artemisinin
Canis lupus familiaris, Comparative Toxicogenomics Database, MeSH C031327

Artemisinin results in increased activity of protein:
- NR1I3 (PMID 27732639)

Artemisinin results in increased activity of protein alternative form:
- NR1I3 (PMID 21778469)

Artemisinin results in increased activity of protein mutant form:
- NR1I3 (PMID 21778469)

Interactions in context:
- androstan-3-ol inhibits the reaction [artemisinin results in increased activity of NR1I3 protein mutant form] (PMID 21778469)
- artemisinin inhibits the reaction [androstan-3-ol results in decreased activity of NR1I3 protein alternative form] (PMID 21778469)
- artemisinin inhibits the reaction [Imidazoles results in decreased activity of NR1I3 protein alternative form] (PMID 21778469)
- Imidazoles inhibits the reaction [artemisinin results in increased activity of NR1I3 protein mutant form] (PMID 21778469)
